SynGO synapse annotation of Akap12
Organism: Mus musculus
Type: Gene Ontology causal activity model
Rationale: Authors assessed the effect of the loss of Gravin alpha in a transgenic mouse carrying a gene trap insertion of the LacZ reporter into the genomic sequence of gravin, between exon 1A2 and 1B. These animals show a reduction of gravin alpha. They also express a truncated form of the protein that lacks the RII binding site. These animals show significantly impaired synaptic plasticity (LTP) assessed at Schaffer collateral-CA1 synapses in hippocampal slices. In particular, they show a defect in the PKA activity- and beta-adrenergic receptor-dependent long lasting LTP, which was induced using different stimulation protocols. Moreover, synaptic plasticity induced by beta2-adrenergic receptor activation was also impaired in Gravin gene trap mice. 15/6/2017 Pim - This paper build on prior knowledge on the functional relation of Gravin, PKA and β2-Adrenergic receptor. Literal from Introduction: "One anchoring protein that recruits PKA to the β2-AR upon receptor occupancy is the anchoring protein gravin. Gravin, also known as Src-suppressed C kinase substrate (SSeCKS), AKAP12, and AKAP250, is a multivalent scaffolding protein that binds PKA and PKC, sequesters calmodulin, and targets phosphodiesterase 4D (PDE4D) to the plasma membrane" - Gravin alpha KO animals show (Fig.2): 1. Normal basal synaptic transmission 2. Normal E-LTP (requires activation of the calcium/calmodulin-dependent kinase IIα (CaMKIIα), but does not require PKA or de novo protein synthesis ) 3. Impaired long-lasting LTP. This form of LTP requires protein synthesis, PKA activity, and β-ARs. Given the known relationship between gravin and PKA the authors speculate that the problems in ll-LTP are caused by mislocalization of PKA. High levels of the PKA activator forskolin are able to induce LTP in gravin KO animals suggesting that "cell-wide elevation of cAMP to supraphysiological levels overcomes the mislocalization of PKA." - In gravin KO animals β2-Adrenergic receptor-mediated synaptic plasticity is impaired (Fig.3) - In Gravin KO mice the PKA-dependent phosphorylation state of the β2-Adrenergic receptor (representing activity states of these proteins) is alterered after fear conditiong (Fig.5). This confirms perturbation of β2-Adrenergic receptor/PKA mechanics in a paradigm that is known to induce hippocampal synaptic plasticity in live animals. The reduced phosphorylation of β2-Adrenergic receptor also results in perturbed downstream signaling as shown by reduced ERK 1/2 phosphorylation. Conclusions: - Gravin participates in a mechanism of synaptic plasticity (SynGO term: "regulation of synaptic transmission", or GO-term: regulation of "long-term synaptic potentiation") - Gravin is a platform for β2-Adrenergic receptor and PKA signaling. This is done by localization of PKA to the β2-Adrenergic receptor so that it can become activated. - The synaptic location of these processes is not adressed in this paper. The effect of PKA on late-phase LTP in Schaffer collateral synapses is known to reside in the postsynaptic compartment (see f.i. PMID:9716131). Therefore, a postsynaptic location for Gravin in this paper can be inferred. Final implementation: (IC) "protein localization to postsynaptic membrane (GO:1903539)" localized_or_maintains_localization_of "cAMP-dependent protein kinase complex (GO:0005952)" regulates "adrenergic receptor signaling pathway (GO:0071875)" regulates "chemical synaptic transmission (GO:0007268)" Note: last term is more accurately described by: regulates "long-term synaptic potentiation (GO:0060291)". Experimental description: From M&M and results sections: - The gravin GT mice, also referred to as SSeCKS mutants (Camus et al., 2001), were a gift from Dr. Jacqueline Barra (Institut Pasteur, Paris, France) and backcrossed to a C57BL/6J background for 10 generations. - LTP was examined at Schaffer collateral-CA1 synapses in mouse hippocampal slices. - The gravin GT mouse line was generated by a gene trap insertion of the LacZ reporter into the genomic sequence encoding gravin between exon 1A2 and 1B (Fig. 1 K) (Camus et al., 2001).
Gene products: Akap12

Annotated activities:
1. activity of Akap12 [PMID 23238728]
   part of: modulation of chemical synaptic transmission (occurs in Schaffer collateral - CA1 synapse) [PMID 23238728]